protein-Npi-phosphohistidine---sugar phosphotransferase (type III) (EC 2.7.1.191): catalytic mechanism

Enzyme II lactose belongs to a class of lactose/cellubiose-specific family of enzymes II which act as sugar specific permeases. The enzyme is involved in the phosphotransferase system (PTS), a mechanism responsible for the specific binding, transmembrane transport and phosphorylation of a carbohydrate substrate. The PTS is a major carbohydrate transport system in bacteria and catalyses the phosphorylation of incoming sugar substrates, coupled with translocation across the cell membrane. The function of PTS enzymes makes this system a link between the uptake and metabolism of sugars. The complete PTS acts as follows: a phosphoryl group from phosphoenolpyruvate (PEP) is transferred via a signal transduction pathway, to enzyme I (EI) which in turn transfers it to a phosphoryl carrier, the histidine protein (HPr). Phospho-HPr (the substrate for this entry) then transfers the phosphoryl group to a sugar-specific permease, a membrane-bound complex known as enzyme 2 (EII), which transports the sugar to the cell. EII consists of at least three structurally distinct domains IIA, IIB and IIC [PMID:1537788]. These can either be fused together in a single polypeptide chain or exist as two or three interactive chains, formerly called enzymes II (EII) and III (EIII).
Reference protein: PTS system lactose-specific EIIA component, lacF (P23532) of Lactococcus lactis subsp. lactis (Streptococcus lactis)
Reaction: D-mannopyranose (CHEBI:4208) + N(pros)-phosphonato-L-histidine residue (CHEBI:64837) => D-mannopyranose 6-phosphate(2-) (CHEBI:58735) + L-histidine residue (CHEBI:29979)

Catalytic residues:
- His78 (His78 in PDB 1e2a chain A, CATH 1.20.58.80): covalent catalysis, electrostatic stabiliser
- Gln80 (Gln80 in PDB 1e2a chain A, CATH 1.20.58.80): electrostatic stabiliser
- His82 (His82 in PDB 1e2a chain A, CATH 1.20.58.80): electrostatic stabiliser

Mechanism proposal 1 (rating 3 of 3): The transfer of a phosphoryl group from a heat stable phosphocarrier binding protein to Enzyme II occurs at His 78 phosphorylation sites within each chain of the the homotrimer. The eta N of His 78 acts as a nucleophile towards the phosphoryl group on the carrier protein. An electrostatic interaction exists between the residue and the phophoryl group present on the substrate. Hydrogen bonds are present between the delta N of His 78 and a water molecule held in the active site, as well as Asp 81 and Glu 80. These interactions hold the catalytic residue in a distinct conformation.
Step 1. 
References: Proposed uniform nomenclature for the proteins and protein domains of the bacterial phosphoenolpyruvate: sugar phosphotransferase system. (PMID:1537788); Solution structure of the IIAChitobiose-HPr complex of the N,N'-diacetylchitobiose branch of the Escherichia coli phosphotransferase system. (PMID:22593574); The structure of enzyme IIAlactose from Lactococcus lactis reveals a new fold and points to possible interactions of a multicomponent system (PMID:9261069)
